Pathway figure: Shared metabolic pathways among glycolysis, the OPPP, and the Calvin cycle, as well as the circadian patterns of genes for their enzymatic steps
Paper: The circadian oscillator in Synechococcus elongatus controls metabolite partitioning during diurnal growth. Spencer Diamond, et al. Proc Natl Acad Sci U S A. 2015 Apr 14;112(15):E1916-E1925. PMC4403147, F1

Caption: Overview of shared metabolic pathways among glycolysis, the OPPP, and the Calvin cycle, as well as the circadian patterns of genes for their enzymatic steps. (A) A diagram of the metabolic pathway which includes overlapping reactions from glycolysis, the OPPP, and the Calvin cycle and overlays the timing of circadian gene expression onto each pathway. Genes exclusively part of the OPPP generally peak at dusk (red), whereas genes exclusively part of the Calvin cycle generally peak at dawn (green). Additionally, glycogen metabolism (gray box) shows a similar pattern in which anabolic genes peak at dawn and catabolic genes peak at dusk. (B) The table indicates the probability of observing the set of coincident peak times strictly by chance. P values were calculated using Fisher’s exact test. 6PG, 6-phosphogluconate; 6PGL, 6-phosphogluconolactone; ADP-Glc, ADP-glucose; DHAP, dihydroxyacetone phosphate; E4P, erythrose-4-phosphate; F1,6P, fructose-1,6-bisphosphate; F6P, fructose-6-phosphate; G1,3P, 1,3-bisphosphoglycerate; G1P, glucose-1-phosphate; G3P, 3-phosphoglycerate; G6P, glucose-6-phosphate; GAP, glyceraldehyde-3-phosphate; R5P, ribose-5-phosphate; Ru5P, ribulose-5-phosphate; RuBP, ribulose-1,5-bisphosphate; S1,7P, sedoheptulose-1,7-bisphosphate; S7P, sedoheptulose-7-phosphate; X5P, xylose-5-phosphate.
